AMP biosynthesis via de novo pathway in Pelodictyon phaeoclathratiforme (strain DSM 5477 / BU-1)

Class: Purine metabolism

Sub-pathway: AMP from IMP
Step 1 of 2: Adenylosuccinate synthetase, gene purA (Ppha_0322), UniProt B4SC75, EC 6.3.4.4
  IMP + L-aspartate + GTP = N(6)-(1,2-dicarboxyethyl)-AMP + GDP + phosphate + 2 H(+) [RHEA:15753]
  Cofactors: Mg(2+)
  Location: Cytoplasm
  Evidence for the pathway: by sequence model
